# Olezarsen sodium (USAN)
KEGG drug D13023
Also called: Tryngolza (TN)

Properties
Formula: C296H419N71O154P20S19.20Na
Exact mass: 9118.4538
Mol weight: 9124.43
Type: Antisense oligonucleotide

Efficacy
Lipid-lowering agent, Translation inhibitor

Diseases
Familial chylomicronemia syndrome

Targets
APOC3 (mRNA)

Pathways of the targets
PPAR signaling pathway (hsa03320)
Cholesterol metabolism (hsa04979)

Classification
Target-based classification of drugs > Not elsewhere classified > Organismal systems > Digestive system > APOC3
New drug approvals in the USA [br08319.html] > New molecular entities and new therapeutic biological products
New drug approvals in the USA, Europe and Japan [br08328.html] > Approval dates by FDA, EMA and PMDA

Comment
Treatment of hypertriglyceridemia in patients with cardiovascular disease
Product: D13023<US>

Cross-references
CAS: 2298451-31-5
PubChem: 505120112
